ER 27319
Mus musculus, Comparative Toxicogenomics Database, MeSH C109226

Effects on cell and tissue processes:
- ER 27319 results in increased positive regulation of cell death, in Mammary Glands, Animal, Cells, Cultured (PMID 25330770)
